Pathway: (R)-pantothenate biosynthesis
Organism: Novosphingobium aromaticivorans (strain ATCC 700278 / DSM 12444 / CCUG 56034 / CIP 105152 / NBRC 16084 / F199)

Class: Cofactor biosynthesis

Sub-pathway: (R)-pantoate from 3-methyl-2-oxobutanoate
Step 1 of 2: 3-methyl-2-oxobutanoate hydroxymethyltransferase, gene panB (Saro_2043), UniProt Q2G6P1, EC 2.1.2.11
  (6R)-5,10-methylene-5,6,7,8-tetrahydrofolate + 3-methyl-2-oxobutanoate + H2O = 2-dehydropantoate + (6S)-5,6,7,8-tetrahydrofolate [RHEA:11824]
  Cofactors: Mg(2+)
  Location: Cytoplasm
  Function: Catalyzes the reversible reaction in which hydroxymethyl group from 5,10-methylenetetrahydrofolate is transferred onto alpha-ketoisovalerate to form ketopantoate.
  Evidence for the pathway: by sequence model

Sub-pathway: (R)-pantothenate from (R)-pantoate and beta-alanine
Step 1 of 1: Pantothenate synthetase, gene panC (Saro_3319), UniProt Q2G319, EC 6.3.2.1
  (R)-pantoate + beta-alanine + ATP = (R)-pantothenate + AMP + diphosphate + H(+) [RHEA:10912]
  Location: Cytoplasm
  Function: Catalyzes the condensation of pantoate with beta-alanine in an ATP-dependent reaction via a pantoyl-adenylate intermediate.
  Evidence for the pathway: by sequence model
